Curated chemical-gene interactions, Comparative Toxicogenomics Database
Organism: Homo sapiens

Interactions in context:
- the compound binds to and results in increased activity of NDUFA9 protein (PMID 25526675)
- RFK protein results in increased abundance of the compound (PMID 21308351)

Effects on cell and tissue processes:
- [epigallocatechin gallate affects regulation of cellular metabolic process] which results in decreased abundance of the compound, in HT29 Cells (PMID 32512070)
- [Zoledronic Acid affects regulation of cellular metabolic process] which results in increased abundance of the compound, in Kidney Tubules, Proximal, Epithelial Cells, Cell Line (PMID 28871336)

Compound: Flavin-Adenine Dinucleotide (MeSH D005182)
